APM1 (SGD:S000006180)
Organism: Saccharomyces cerevisiae S288C
Type: Gene Ontology causal activity model

Annotated activities:
- APM1 has no recorded molecular function [no data found: GO_REF:0000015]
- APM1 acts in Golgi to vacuole transport [mutant phenotype: PMID 17003107]
Other statements:
- APM1 (part of AP-1 adaptor complex) [direct assay: PMID 10564262]